A human disease entry

## Genes
* (HYPTRP) TDO2 (tryptophan 2,3-dioxygenase)

## Pathways
* Tryptophan metabolism (hsa00380)
* Biosynthesis of cofactors (hsa01240)

The disease described above: Hypertryptophanemia
KEGG disease H02545
Category: Inherited metabolic disorder

Hypertryptophanemia (HYPTRP) is a rare inherited metabolic disorder caused by congenital defects of tryptophan metabolism. Tryptophan is a precursor to the neurotransmitters serotonin and melatonin. It has been described that some patients had growth and developmental delay, ataxia, and photosensitive skin rash. Recently, HYPTRP due to tryptophan 2,3-dioxygenase deficiency has been reported.

## Classification
* Human diseases in ICD-11 classification > 05 Endocrine, nutritional or metabolic diseases > Metabolic disorders > Inborn errors of metabolism > 5C50  Inborn errors of amino acid or other organic acid metabolism

## Cross-references
* ICD-11: 5C50.3
* MeSH: C563467
* OMIM: 600627

## References
* Snedden W et al. Familial hypertryptophanemia, tryptophanuria and indoleketonuria. Clin Chim Acta 131:247-56 (1983) PMID:6883719
* Ferreira P et al. Hypertryptophanemia due to tryptophan 2,3-dioxygenase deficiency. Mol Genet Metab 120:317-324 (2017) PMID:28285122 [HYPTRP]
